Pathway: L-serine biosynthesis
Organism: Mycobacterium sp. (strain MCS)

Class: Amino-acid biosynthesis

Sub-pathway: L-serine from 3-phospho-D-glycerate
Step 2 of 3: Putative phosphoserine aminotransferase, gene serC (Mmcs_4464), UniProt Q1B3G6, EC 2.6.1.52
  O-phospho-L-serine + 2-oxoglutarate = 3-phosphooxypyruvate + L-glutamate [RHEA:14329]
  4-(phosphooxy)-L-threonine + 2-oxoglutarate = (R)-3-hydroxy-2-oxo-4-phosphooxybutanoate + L-glutamate [RHEA:16573]
  Cofactors: pyridoxal 5'-phosphate
  Location: Cytoplasm
  Function: Catalyzes the reversible conversion of 3-phosphohydroxypyruvate to phosphoserine and of 3-hydroxy-2-oxo-4-phosphonooxybutanoate to phosphohydroxythreonine.
  Evidence for the pathway: by sequence model
